Cell cycle - yeast in Rhodotorula toruloides
Subsystem of rhto, a genome-scale metabolic model of Rhodotorula toruloides. It holds 1 reaction and 1 gene.

1. acid phosphatase (secreted) (r_0116), EC 3.1.3.2
   FMN + H2O → phosphate + riboflavin  (extracellular)
   Genes: RHTO_00655
   Note: Included by getModelFromHomology